SynGO synapse annotation of Ywhah
Organism: Mus musculus
Type: Gene Ontology causal activity model
Rationale: From Results section: "DN-14-3-3η showed reduced binding to the RIM1α fragment (22% ± 2%, mean ± s.e.m., of the wild-type 14-3-3η; Fig. 2a,b), indicating that this mutant could be used to test the importance of 14-3-3's interaction with RIM1a in cerebellar LTP induction. "The combined treatment of brain lysate with a cAMP analog, Sp-cAMP-S, and a phosphatase inhibitor, okadaic acid (treatments that have been shown to increase Ser413 phosphorylation in cerebellar synaptosomes5), produced a pronounced increase in RIM1α binding to GST-14-3-3η." "When granule cells were transfected with wild-type 14-3-3η or an empty vector, tetanic stimulation (4 Hz × 100 pulses) caused a marked potentiation that lasted for the duration of the recording (188% ± 11% and 207% ± 11% of baseline at t = 25 min, respectively; n = 7 per group), which was consistent with what has previously been reported for untreated cell pairs3,5. Transfections with DN-14-3-3η, however, produced a near total inhibition of LTP (111% ± 13% at t = 25 min; n = 8) while leaving post-tetanic potentiation (at t = 2.5 min) mostly intact (Fig. 3a)." "Sp-8CPT-cAMP-S produced a slowly developing potentiation when presynaptic granule cells were transfected with either an empty vector or wild-type 14-3-3η (224% ± 22% and 211% ± 23% of baseline, respectively, measured at t = 25 min; n = 6 per group). However, transfection with DN-14-3-3η produced strong inhibition of this chemically induced potentiation (127% ± 11% of baseline, n = 7), as did RIM1α-V415P (122% ± 10% of baseline, n = 7)." 22/2/2018 Pim - Fig.1: YWHAH binds the presynaptic protein RIM1alpha. Experimental description: From Results section: "Voltage-clamp recordings from granule cell-Purkinje cell pairs in cultures of embryonic mouse cerebellum5 were made together with presynaptic transfection with 14-3-3η" 22/2/2018 Pim - Species of overexpressed YWHAH is not stated. Orgin traced back to PMID:9710607 authors were contacted for information (dd.22/2/2018, [e-mail address]). Answer: "I"m pretty sure, but not 100% sure that this is mouse."

Annotated activities:
1. activity of Ywhah [direct assay, over expression analysis, patch-clamp recording: PMID 15543142]
   part of: presynaptic modulation of chemical synaptic transmission (occurs in cerebellar granule cell to Purkinje cell synapse) [PMID 15543142]

Gene products: Ywhah